One lipid class (a kind of Ganglioside GQ1c), from SwissLipids.
SMILES: [C@@]1(O[C@]([C@@H]([C@H](C1)O)NC(C)=O)([C@@H]([C@H](O[C@]2(O[C@]([C@@H]([C@H](C2)O)NC(C)=O)([C@@H]([C@@H](CO)O[C@]3(O[C@]([C@@H]([C@H](C3)O)NC(C)=O)([C@@H]([C@@H](CO)O)O)[H])C(=O)[O-])O)[H])C(=O)[O-])CO)O)[H])(C([O-])=O)O[C@H]4[C@H]([C@H](O[C@H]([C@@H]4O)O[C@@H]5[C@H](O[C@@H](OC[C@@H]([C@@H](CCCCCCCCCCCCCCC)O)NC(=O)*)[C@@H]([C@H]5O)O)CO)CO)O[C@H]6[C@@H]([C@H]([C@@H](O)[C@H](O6)CO)O[C@H]7[C@@H]([C@@H](O[C@]8(O[C@]([C@@H]([C@H](C8)O)NC(C)=O)([C@@H]([C@H](O)CO)O)[H])C([O-])=O)[C@H]([C@H](O7)CO)O)O)NC(C)=O

Together, these records describe Ganglioside GQ1c(d18:0).